Pathway figure: NLRP12-associated systemic autoinflammatory diseases in children
Paper: NLRP12-associated systemic autoinflammatory diseases in children. Hui-fang Wang. Pediatr Rheumatol Online J. 2022;20:9. PMC8817530, F1
Automatic matches of the figure's words to Homo sapiens gene names (unchecked): NLRP12, IL18, NFKB1, CASP1, CASP2, CASP4, CASP5, CASP6, CASP8, CASP9, CASP10, CASP12, CASP14, CASP3, CASP7, IL1B

Caption: Explanatory diagram of signaling pathways involved in NLRP12-AID. Mutant NLRP12 disrupts its inhibitory effect on the NF-κB pathway and enhances caspase-1 activation, resulting in the excessive production of IL-1β and other inflammatory cytokines, which are involved in multisystem inflammation in NLRP12-AID
